A human gene variant entry

## Variations
mutations; OmimVar: 611655

## Networks
GPI-anchor biosynthesis (nt06018)

## Diseases
Autosomal recessive mental retardation-42 (H01485)

This variant is PGAP1 deficiency.
KEGG variant 80055v1, Homo sapiens
Type: Loss of function
Gene: PGAP1  post-GPI attachment to proteins inositol deacylase 1

## References
Bosch DG et al. Cerebral visual impairment and intellectual disability caused by PGAP1 variants. Eur J Hum Genet 23:1689-93 (2015) PMID:25804403
